# ALVES-FERREIRA_SPL/NZZ_DN

Organism: Arabidopsis thaliana
Source: PlantGSEA

Down-regulated genes -spl/nzz (TableS1 PubmedID:17905860)

Genes (317):
4CL8, ABCG28, ABCG32, ABCI19, ACC1, ACS7, AGL28, AGL78, AOX1A, APK2A, APL4, APR1, APR2, APT2, ARD3, ASD2, ASPGB1, AT-HSFA7B, AT1G02360, AT1G03106, AT1G04150, AT1G04770, AT1G05020, AT1G05340, AT1G05770,
AT1G08400, AT1G08940, AT1G10640, AT1G12170, AT1G13470, AT1G15330, AT1G15890, AT1G16950, AT1G18980, AT1G19190, AT1G19394, AT1G25510, AT1G26680, AT1G27030, AT1G30700, AT1G32375, AT1G33055, AT1G36940, AT1G44085, AT1G44608, AT1G51440, AT1G53010, AT1G53035, AT1G62935, AT1G63140,
AT1G65170, AT1G65850, AT1G65990, AT1G66250, AT1G68620, AT1G70390, AT1G72060, AT1G72460, AT1G74490, AT1G76480, AT1G77340, AT1G80130, AT2G01020, AT2G04750, AT2G05530, AT2G15020, AT2G16620, AT2G18150, AT2G21640, AT2G23910, AT2G24030, AT2G25625, AT2G28120, AT2G31945, AT2G32750,
AT2G34270, AT2G36110, AT2G36730, AT2G38970, AT2G40450, AT2G41090, AT2G42950, AT2G42990, AT2G47360, AT3G02590, AT3G05730, AT3G07320, AT3G10040, AT3G14060, AT3G15720, AT3G16120, AT3G16710, AT3G17500, AT3G17580, AT3G17830, AT3G18900, AT3G19055, AT3G19410, AT3G22730, AT3G25190,
AT3G25670, AT3G26430, AT3G46080, AT3G46770, AT3G48640, AT3G49160, AT3G49270, AT3G51660, AT3G55240, AT3G55605, AT3G56920, AT3G57070, AT3G59270, AT3G60650, AT3G60920, AT3G61490, AT3G61820, AT3G62430, AT4G02860, AT4G03440, AT4G12140, AT4G15610, AT4G15750, AT4G18090, AT4G19380,
AT4G23870, AT4G24130, AT4G26030, AT4G26280, AT4G28780, AT4G30250, AT4G31020, AT4G35380, AT4G36430, AT4G36700, AT4G37220, AT4G37250, AT4G39580, AT5G01910, AT5G03545, AT5G04160, AT5G06980, AT5G07570, AT5G10760, AT5G14360, AT5G16700, AT5G18160, AT5G22390, AT5G24210, AT5G33355,
AT5G37860, AT5G39180, AT5G39240, AT5G39520, AT5G39580, AT5G40690, AT5G41400, AT5G41630, AT5G43410, AT5G43570, AT5G43620, AT5G44410, AT5G44970, AT5G46040, AT5G48510, AT5G49250, AT5G51970, AT5G52390, AT5G53320, AT5G53500, AT5G54400, AT5G54700, AT5G54970, AT5G55570, AT5G56100,
AT5G57670, AT5G58750, AT5G60010, AT5G61800, AT5G62210, AT5MAT, ATB' DELTA, ATBFRUCT1, ATXRCC1, AUR2, BASL, bbx23, BBX28, BCAT4, BSMT1, bZIP43, BZO1, CB5-C, CCP3, CEP1, CGA1, CHIL, CLH1, COL2, COPT5,
CORI3, CRC, CSLA01, CYCP2;1, CYP71A16, CYP79F1, CYP82C2, CYP82C3, CYP83A1, CYP86A8, DNF, DOF4.7, ECS1, EP1, EXP3, EXPA15, F3H, FH3, FLS1, FLS3, FLS5, FTM1, GAE4, GAT1_2.1, GBF1,
GLP9, GolS7, GPT2, GSTF11, GSTF12, GSTF3, GSTF6, GSTU26, HB-7, HB21, HB40, HSFA7A, IAA2, IPMI1, KAT2, KAT5, KCS1, LAC5, LAF1, LDOX, LRR XI-23, LTP3, LTP4, MCT2, MEE3,
MIPS1, MLP165, MYB100, MYB121, MYB22, NAP, NIMIN1, NIT2, NTM1, OCT4, OPCL1, OSM34, PAP17, PAP85, PARG2, PBP1, PCR1, PG2, PGDH, PGSIP5, PHB5, PHB7, PIL1, PR4, PRK5,
Prx37, PRXCB, PUB23, PUM1, PYD4, RAC2, RALFL34, RHM1, RLP37, SAF1, SAG29, SARK, SAUR36, SBP2, SDC, SHP1, SHP2, SIP1;2, SIP2, SKS6, SOT16, SPCH, SRG1, SRS, SSL3,
STS, SYP123, TEL1, TGA1, THI2.1, TPPI, TRE1, TT4, TT7, TT8, UGT76E12, UPI, WAK1, WRKY58, XTH15, XTH5, YSL1

Collection: Literature
